iron protoporphyrin IX
Homo sapiens, Comparative Toxicogenomics Database, MeSH C448299

Iron protoporphyrin IX results in increased activity of protein:
- MAPK1, MAPK3 (PMID 18289802)

Iron protoporphyrin IX results in increased expression of protein:
- HMOX1 (PMID 18289802)

Interactions in context:
- iron protoporphyrin IX results in increased cleavage of and results in increased activity of CASP3 protein (PMID 18289802)
- cobaltiprotoporphyrin inhibits the reaction [iron protoporphyrin IX results in increased expression of HMOX1 protein] (PMID 18289802)
- pyrazolanthrone inhibits the reaction [iron protoporphyrin IX results in increased expression of HMOX1 protein] (PMID 18289802)
- iron protoporphyrin IX inhibits the reaction [Tetradecanoylphorbol Acetate results in increased expression of MMP9 protein] (PMID 24211270)

Effects on cell and tissue processes:
- iron protoporphyrin IX results in decreased cell population proliferation, in MCF-7 Cells (PMID 24211270)
